Pathway figure: Core mechanism of apoptosis and related kinases affect the signaling pathway
Paper: Targeting kinases that regulate programmed cell death: a new therapeutic strategy for breast cancer. Yun Hong, et al. J Transl Med. 2025;23(NA). PMC11995514, F2
Possible Homo sapiens genes, matched automatically to the figure's text: BID, EGFR, BAX, STAT3, MTOR

Caption: The core mechanism of apoptosis and related kinases affect the signaling pathway. In apoptosis, the outer membrane permeability induced by pore-forming molecules Bax and BAK leads to the release of cytochrome c and pro-apoptotic factors, such as Smac and Omi. The dimerization of caspase-9 with APAF1 facilitates the activation of downstream caspases, specifically caspase-3, -6, and − 7. Extracellular stimulation activates DRs, including members of the TNFR superfamily, such as TNFR1, CD95/Fas, and TRAIL which can initiate exogenous apoptosis. Additionally, HER2 phosphorylation activates the PI3K/AKT/mTOR and ERK/MAPK signaling pathways. The activation of IGF1R occurs upon binding with ligands IGF1 and IGF2, subsequently triggering two major pathways, PI3K/Akt and Ras/MEK/ERK, which regulate apoptosis. Notably, Shp-1-dependent inhibition of p-STAT3 significantly enhances apoptosis in triple-TNBC cells. Furthermore, EGFR activation can initiate various downstream signaling pathways, including PI3K/AKT/mTOR and ERK/MAPK, which are implicated in cell proliferation, cell cycle progression, primary tumor initiation, and metastasis. (Red: Tyrosine kinase; Yellow: Serine-threonine kinases; Blue: Lipid kinases.)
